Curated chemical-gene interactions, Comparative Toxicogenomics Database
Organism: Rattus norvegicus

Effects on cell and tissue processes:
- the compound inhibits the reaction [[lead acetate results in increased abundance of Lead] which results in decreased neuron projection], in PC12 Cells (PMID 33080273)
- the compound inhibits the reaction [[lead acetate results in increased abundance of Lead] which results in decreased neuron projection development], in PC12 Cells (PMID 33080273)

Compound: LMK-235 (MeSH C000630714)
